Molecular pathways are altered due to modulation of signaling pathway in skin cancer
New Enlightenment of Skin Cancer Chemoprevention through Phytochemicals: In Vitro and In Vivo Studies and the Underlying Mechanisms. Madhulika Singh, et al. Biomed Res Int. 2014;2014:243452. PMC3976810, Figure 2

Molecular pathways are altered due to modulation of signaling pathway in skin cancer. Skin carcinogens lead to higher level of DNA adducts formation, ROS, lipid perioxidation, and 8-oxoG. Afterwards, major events like inflammation, angiogenesis, immunosuppression, higher proliferation, lesser apoptosis, enhanced DNA damage, and cell survival take place. Upregulated and downregulated molecules are depicted by arrows represented in upper and lower direction, respectively.

Candidate Homo sapiens genes, from OCR of the figure and alias matching: PCNA, MPO, NOS1, IL10, BAX, CASP3, CASP8
